# HOXA11 (homeobox A11)

Organism: Homo sapiens
Source: TRRUST v2
Content: regulatory links found by sentence-based text mining and checked by hand

Repressed targets (1):
- HOXA10 (homeobox A10): PMID 17688409
